GRIN2C: innate immunity interactions
Curated in InnateDB. Organism: Homo sapiens.

ERBB2IP physically interacts with GRIN2C (physical interaction). peptide array, PMID 15123239; pull down, PMID 11278603; unspecified method, PMID 15123239